MNXR184497: reaction in the MetaNetX namespace

Reaction: C34-carboxyphthiodiolenone + ACP = O-(S-C34-carboxyphthiodiolenoneylpantetheine-4'-phosphoryl)-L-serine residue + H2O
Not balanced or not checked.
Compounds:
- C34-carboxyphthiodiolenone (MNXM164636; metacycM:CPD-18672), C34H63O5, charge -1, SMILES CCCCCCCCCCCCCCCCCCCCC[C@@H](O)C[C@H](O)CCC/C=C(\C)C(=O)C(C)C(=O)[O-]
- ACP (MNXM740696; seedM:cpd11493)
- O-(S-C34-carboxyphthiodiolenoneylpantetheine-4'-phosphoryl)-L-serine residue (MNXM164637; chebi:142237), C48H87N3O12PS*2, charge -1, SMILES [*]N[C@@H](COP(=O)([O-])OCC(C)(C)[C@@H](O)C(=O)NCCC(=O)NCCSC(=O)C(C)C(=O)/C(C)=C/CCC[C@@H](O)C[C@H](O)CCCCCCCCCCCCCCCCCCCCC)C([*])=O
- H2O (WATER; mnx:WATER), H2O, charge 0, SMILES [H]O[H]
EC numbers: 3.1.2.M1

The same reaction in each source database:
- ModelSEED rxn42232: H2O + C34-carboxyphthiodiolenone-PpsAE = H+ + ACP + (4E,9R,11R)-9,11-dihydroxy-2,4-dimethyl-3-oxodotriacont-4-enoate
